Trimethoprim, Sulfamethoxazole Drug Combination
Rattus norvegicus, Comparative Toxicogenomics Database, MeSH D015662

Effects on cell and tissue processes:
- Trimethoprim, Sulfamethoxazole Drug Combination affects spermatogenesis, in Testis (PMID 7861548)
